MNXR106124: Resistance-Nodulation-Cell Division (RND)

Reaction: hydrogencarbonate [side 1] + Glutathionyl-leuc4 [side 1] + dehydroepiandrosterone 3-sulfate [side 2] = hydrogencarbonate [side 2] + Glutathionyl-leuc4 [side 2] + dehydroepiandrosterone 3-sulfate [side 1]
Mass and charge balanced. Transport between compartments.
Compounds:
- hydrogencarbonate (MNXM1094693; chebi:17544), CHO3, charge -1, SMILES [H]OC(=O)[O-]
- Glutathionyl-leuc4 (MNXM162246; biggM:HC02199)
- dehydroepiandrosterone 3-sulfate (MNXM736990; chebi:57905), C19H27O5S, charge -1, SMILES C[C@]12CC[C@H](OS(=O)(=O)[O-])CC1=CC[C@@H]1[C@@H]2CC[C@]2(C)C(=O)CC[C@@H]12
EC numbers: 2.A.60.1.5

The same reaction in each source database:
- BiGG r2227 (Resistance-Nodulation-Cell Division (RND)): Bicarbonate [extracellular] + Dehydroepiandrosterone sulfate [cytosol] + Glutathionyl-leuc4 [extracellular] = Bicarbonate [cytosol] + Dehydroepiandrosterone sulfate [extracellular] + Glutathionyl-leuc4 [cytosol]
